PPP1R15A
Organism: Homo sapiens
Identifier: O75807
Protein name: Protein phosphatase 1 regulatory subunit 15A

Regulation collected from pathway and interaction resources:
BAG1 (BAG family molecular chaperone regulator 1) inhibits PPP1R15A [HPRD, SIGNOR, SPIKE; PMID 12724406, 16189514]
SMAD7 (SMAD family member 7) activates PPP1R15A [Lit-BM-17, NetPath, SIGNOR, SignaLink3, Wang; PMID 14718519, 23331499]
LYN (Tyrosine-protein kinase Lyn) activates PPP1R15A [HPRD, Lit-BM-17, MPPI, PhosphoPoint, SIGNOR; PMID 11517336]
MAPK14 (Mitogen-activated protein kinase 14) activates PPP1R15A [SPIKE; PMID 11163539]
Signalling regulators without a cited paper, each activates PPP1R15A: CALR [Wang]
Signalling regulators without a cited paper, each inhibits PPP1R15A: ZFYVE9 [Wang]
ATF4 (Cyclic AMP-dependent transcription factor ATF-4) induces transcription of PPP1R15A [ExTRI, RegNetwork, SIGNOR, TRED, DoRothEA confidence D; PMID 12840028, 19564919, 23907468, 31226023]
DDIT3 (DNA damage-inducible transcript 3 protein) induces transcription of PPP1R15A [GEREDB, SIGNOR; PMID 15601821, 17652152, 31226023]
DDIT3 (DDIT3 upstream open reading frame protein) induces transcription of PPP1R15A [GEREDB, SIGNOR; PMID 15601821, 17652152, 31226023]
ATF3 (Cyclic AMP-dependent transcription factor ATF-3) induces transcription of PPP1R15A [ExTRI, GEREDB, GOA; PMID 14729979, 22033410]
GATA2 (Endothelial transcription factor GATA-2) induces transcription of PPP1R15A [DoRothEA-A, ENCODE-proximal, ORegAnno, PAZAR, DoRothEA confidence A; PMID 22951020]
JUN (Transcription factor Jun) induces transcription of PPP1R15A [ENCODE-proximal, ExTRI, NTNU.Curated; PMID 15225883]
TFEB (Transcription factor EB) induces transcription of PPP1R15A [SIGNOR; PMID 32978159]
Binding partners, no direction known: BCAR1 [HPRD, SPIKE; PMID 16169070]; CTBP2 [InnateDB, Lit-BM-17; PMID 21988832]; CUEDC2 [InnateDB, Lit-BM-17; PMID 18362886]; HSPA1A [HPRD, SPIKE; PMID 12724406, 16713569]; KMT2A [HPRD, Lit-BM-17, MPPI; PMID 10490642]; POU3F3 [HPRD, SPIKE; PMID 16169070]; PPP1CA [BioGRID, HINT, HPRD, IntAct, Lit-BM-17, SPIKE, Wang; PMID 39459161, 26095357, 26100893, 29109149, 15231748, 12016208, 12724406, 16189514]; PPP1R1A [HPRD, Lit-BM-17; PMID 11564868]; RAD21 [InnateDB, Lit-BM-17; PMID 22145905]; TGFB1 [NetPath, Wang; PMID 14718519]; TSN [HPRD, Lit-BM-17; PMID 10434033]

Intercellular roles and location: intracellular, peripheral
SIGNOR pathways: COVID-19 Causal Network; SARS-CoV ER STRESS
NetPath pathways: Transforming growth factor beta (TGF-beta) receptor
SignaLink pathways: TGF